Type: protein
Organism: Homo sapiens

Targets:
[this protein] up-regulates the quantity of 3-hydroxyoctadecanoyl-CoA (small molecule) by chemical modification. PMID 31616255
[this protein] down-regulates the quantity of palmitoyl-CoA (small molecule) by chemical modification. PMID 31616255

Regulator: ELOVL5
Identifier: Q9NYP7
Protein name: Very long chain fatty acid elongase 5